# Grin2a-Ric3 complex
Organism: Rattus norvegicus
Source: CORUM 5.0

Subunits:
1. Grin2a
2. Ric3